Text mining of the figure suggests these Homo sapiens genes: TLR4, IFNAR1, IFNAR2, TYK2, NOD2, NLRX1, STAT2, STAT1, MAVS, TLR9, IRF9, TLR3, TLR8, TLR7, MYD88, TRAF3, IRAK4, IRAK2, TBK1, IRF7, IRF3

Caption: Negative regulation of interferons (IFNs) by autophagy. Upon recognition of viral pathogen-associated molecular patterns (PAMPs) by pattern recognition receptors (PRRs), several signaling pathways are activated to produce IFNs. This response is amplified by the activation of the Janus kinase signal transducer and activator of transcription (JAK-STAT) pathway. Some coronaviruses negatively regulate the IFNs’ response via the autophagic degradation of key molecules downstream of IFN signaling cascade (e.g., IRF3, MAVS, NLRX1, mitochondria, MyD88 and STAT).
Paper: Taming the Autophagy as a Strategy for Treating COVID-19. Blanca Estela García-Pérez, et al. Cells. 2020 Dec;9(12):2679. PMC7764362, F2
Pathway figure: Negative regulation of interferons (IFNs) by autophagy
